Involvement of galectins during carcinogenesis
Galectins and Carcinogenesis: Their Role in Head and Neck Carcinomas and Thyroid Carcinomas. Nadège Kindt, et al. Int J Mol Sci. 2017 Dec;18(12):2745. PMC5751344, F3

Involvement of galectins during carcinogenesis. Gal-1 interacts with Neuropilin-1/Vascular endothelial growth factor-2 (NPR-1/VEGFR-2) complex to promote endothelial cells migration through the c-Jun N-terminal kinase (JNK) pathway. Also, gal-1 interacts with H-Ras to stimulate cell proliferation by the stimulation of the Extracellular signal-regulated kinase (ERK) pathway. Gal-3 promotes cell proliferation and cell migration by the activation of β-catenin through the Phosphoinositide 3-kinase (PI3K)/Akt pathway, but also through Ras homolog family member A (RhoA) signaling. Glycogen synthase kinase 3β (GSK3β); Adenomatous polyposis coli (APC).

Candidate Homo sapiens genes, from OCR of the figure and alias matching: NRP1, HRAS, GSK3B, CTNNB1, APC, RHOA
Candidate Mus musculus genes, from OCR of the figure and alias matching: Nrp1, Gsk3b, Ctnnb1, Apc, Rhoa
